Signed pathway graph from BioCarta. Organism: Homo sapiens.

- PIP2 activates or gives rise to (+) PIP3; IP3; DAG
- PI3K activates or gives rise to (+) PIP3
- PIP3 activates or gives rise to (+) PDPK1
- PLCB1 activates or gives rise to (+) DAG
- PLCG1 activates or gives rise to (+) DAG

Genes (3): PDPK1, PLCB1, PLCG1

Pathway: phospholipase c signaling pathway